Pathway figure: Folate Nutrition and Blood-Brain Barrier Dysfunction
Paper: Folate Nutrition and Blood-Brain Barrier Dysfunction. Patrick J. Stover, et al. Curr Opin Biotechnol. ;44:146-152. PMC5385290, F2
Automatic matches of the figure's words to Homo sapiens gene names (unchecked): MTR, DHFR, TYMS

Caption: One-carbon metabolism is required for the synthesis of purines, thymidylate and methionine. The hydroxymethyl group of serine is a major source of one-carbon units, which are generated in the mitochondria in the form of formate via SHMT2, or in the cytoplasm through the activity of SHMT1 or SHMT2α. Mitochondrial-derived formate can enter the cytoplasm and function as a one-carbon unit for folate metabolism. The synthesis of thymidylate occurs in the nucleus and mitochondria. At S phase, the enzymes of the thymidylate synthesis pathway undergo SUMO-dependent translocation to the nucleus. The remethylation of homocysteine to methionine by MTR requires vitamin B12. The one carbon is labeled in “bold”. The “inset” shows the thymidylate synthesis cycle which involves the enzymes, SHMT1, SHMT2α, TYMS and DHFR. THF, tetrahydrofolate; DHF, dihydrofolate, MTHFR, methylenetetrahydrofolate reductase; MTR, methionine synthase; SHMT, serine hydroxymethyltransferase; DHFR, dihydrofolate reductase; TYMS, thymidylate synthase; MTHFD1, methyleneTHF dehydrogenase; AdoMet, S-adenosylmethionine; AdoHcy, S-adenosylhomocysteine.
